Organism: Homo sapiens
Source: iTALK, functional category of intercellular communication
Parent category: receptor

Members (66):
1. ACVR1, ACVR1B, ACVR1C, ACVR2A, ACVR2B, ACVRL1, CD109, CD44, CXCR4, EGFR, EPHB2, ERBB2, ERBB3, ERBB4, FGFR1, FGFR2, FGFR3, FGFR4, FGFRL1, FLT1, FLT4, FSHR, FZD8, GPC1, GPC4, IGF1R, IGF2R, IGFLR1, INSR, ITGA1, ITGA2, ITGA4, ITGA5, ITGA9, ITGAM, ITGAV, ITGB1, ITGB2, ITGB6, ITGB8, KDR, KLB, LRP1, LRP6, LYVE1, MAGED1, MET, NCR3, NGFR, NRP1
2. NRP2, NTRK1, PDGFRA, PDGFRB, PRLR, RET, S1PR1, SDC1, SDC2, SDC3, SIRPA, TGFBR1, TGFBR2, TGFBR3, TYRO3, VIPR2

Category: growth factor